Curated chemical-gene interactions, Comparative Toxicogenomics Database
Organism: Rattus norvegicus

The compound results in decreased expression of mRNA:
- Sult2b1 (PMID 17890683)

The compound results in decreased expression of protein:
- Sult2b1 (PMID 17890683)

Compound: 5-cholesten-3,25-diol 3-sulfonate (MeSH C511951)
